Pathway figure: HFD shifts the driver of depressive behavior from glycerophospholipids to sphingolipids via qualitative microbial reprogramming
Paper: High-fat diet-driven gut microbial sphingolipid metabolic reprogramming is associated with stress susceptibility in CUMS rats. Junli Xian, et al. Front Microbiol. 2026 Apr 01;17(NA). PMC13082169, F8

Caption: HFD shifts the driver of depressive behavior from glycerophospholipids to sphingolipids via qualitative microbial reprogramming. The schematic illustrates the distinct hierarchical lipid signaling pathways underlying basal versus exacerbated depression. Left panel (Blue): Under a normal diet (ND), CUMS induces basal gut dysbiosis characterized by a decrease in Bacteroides thetaiotaomicron and an increase in Terrisporobacter glycolicus. This microbial imbalance is associated with the dysregulation of glycerophospholipid metabolism, specifically affecting PA 17:1/22:4, PG 12:0/17:1, and LPE 18:0. This pathway is linked to mild hippocampal neuronal damage and basal depressive-like behaviors. Right panel (Red): HFD intervention exacerbates the pathology by shifting the gut microbiota profile such as the enrichment of Bifidobacterium animalis. This HFD-driven shift is characterized by a transition to sphingolipid metabolism disruption, marked by the dysregulation of Ceramide-BS d27:2. Consequently, this pathway leads to severe neuronal damage and a trend toward exacerbated depressive-like phenotypes. Created in BioRender. Cao, Y. (2026) https://BioRender.com/pd4jwm3
